SynGO synapse annotation of Ctnnb1
Organism: Mus musculus
Type: Gene Ontology causal activity model
Rationale: Fig.4: "Presynaptic β-Catenin Is Sufficient to Promote Excitatory Synaptic Transmission and Spinogenesis" Fig.6: "Enhanced β-Catenin Expression Induces Enlargement of Synaptophysin Puncta In Vivo" Fig.7: "The Cadherin/Catenin Complex Regulates Release Probability" Note: - Fig.5 "The Effect of β-Catenin Depends on Its Cell Adhesion, but Not Its Transcriptional Function" - Conclusion: beta-catenin regulates organization of the presynapse via p140Cap.. Experimental description: - "Acute slices were prepared in a sucrose-based cutting solution. Briefly, mice were deeply ..." - "For pAAV-GFP-β-cat WT, the coding sequence of wild-type mouse β-catenin w..."
Gene products: Ctnnb1

Annotated activities:
1. activity of Ctnnb1 [PMID 28641114]
   part of: regulation of synapse assembly (occurs in glutamatergic synapse (part of neocortex)) [PMID 28641114]